Compound: Lacto-N-tetraose
KEGG compound C06371
Also called: beta-D-Gal-(1->3)-beta-D-GlcNAc-(1->3)-beta-D-Gal-(1->4)-D-Glc

Properties
Formula: C26H45NO21
Exact mass: 707.2484
Mol weight: 707.63

Reactions
Lacto-N-tetraose + H2O <=> Lacto-N-biose + Lactose (R05166, EC 3.2.1.140)

Classification
Compounds with biological roles > Carbohydrates > Oligosaccharides > Tetrasaccharides

Comment
Same as: G00395

Cross-references
PubChem: 8607
ChEBI: 30248
J-GLOBAL: J510.843H
